Pathway figure: Gestational Diabetes Is Characterized by Decreased Medium-Chain Acylcarnitines and Elevated Purine Degradation Metabolites across Pregnancy: A Case–Control Time-Course Analysis
Paper: Gestational Diabetes Is Characterized by Decreased Medium-Chain Acylcarnitines and Elevated Purine Degradation Metabolites across Pregnancy: A Case–Control Time-Course Analysis. Hannah Heath, et al. J Proteome Res. 2023 Jun 2;22(6):1603-1613. PMC10243101, F2

Caption: Proposed hypothetical fatty acid oxidation pathway related to metabolites altered in group-by-time interaction among women who develop gestational diabetes mellitus (GDM). ABCDx: members of the peroxisomal ABC transporter family; CPT1: carnitine palmitoyltransferase 1; CACT: carnitine–acylcarnitine translocase; CPT2: carnitine palmitoyltransferase 2; CAT: carnitine acetyltransferase; FA-CoA: fatty acid-CoA; LCFA: long-chain fatty acid; LC acyl-carnitine: long-chain acyl-carnitine; LC-acyl-CoA: long-chain acyl-CoA; MC acyl-CoA: medium-chain acyl-CoA; MC acyl-carnitine: medium-chain acyl-carnitine; TCA Cycle: tricarboxylic acid cycle; VLC-acyl-CoA: very long-chain acyl-CoA.
